Pathway figure: Characterization of Transgenic Gfrp Knock-In Mice: Implications for Tetrahydrobiopterin in Modulation of Normal Tissue Radiation Responses
Paper: Characterization of Transgenic Gfrp Knock-In Mice: Implications for Tetrahydrobiopterin in Modulation of Normal Tissue Radiation Responses. Rupak Pathak, et al. Antioxid Redox Signal. 2014 Mar 20;20(9):1436-1446. PMC3936502, FIG. 7.
Possible Homo sapiens genes, matched automatically to the figure's text: NR4A1, GCH1, NOS3, GCHFR

Caption: Schematic model showing effect of GFRP overexpression on cellular homeostasis and endothelial function. Genetic modification or radiation-induced GFRP overexpression causes increased interaction of GFRP with GTPCH1, thereby inhibiting the catalytic activity of GTPCH1 (the rate limiting enzyme in the endogenous BH4 synthesis pathway). Inhibition of GTPCH1 leads to decrease in BH4 biosynthesis and BH4/BH2 ratio. The altered BH4/BH2 ratio causes nitric oxide synthase (NOS) uncoupling, resulting in increased production of superoxide and decreased NO production. Superoxide can directly induce oxidative stress in cells by changing the reduced to oxidized ratio of the cellular thiol pool. Superoxide may also react with NO to form peroxynitrite, thus inducing nitrosative stress. Peroxynitrite also induces oxidative stress by further decreasing the cellular BH4 pool. To see this illustration in color, the reader is referred to the web version of this article at www.liebertpub.com/ars
